Reaction: triethylamine N-oxide = diethylamine + H(+) + acetaldehyde
Mass and charge balanced.
Compounds:
- triethylamine N-oxide (MNXM1112449; metacycM:CPD-14564), C6H16NO, charge 1, SMILES CC[N+](O)(CC)CC
- diethylamine (MNXM17274; chebi:85259), C4H11N, charge 0, SMILES CCNCC
- H(+) (MNXM1; mnx:PROTON), H, charge 1, SMILES [H+]
- acetaldehyde (MNXM75; chebi:15343), C2H4O, charge 0, SMILES CC=O

The same reaction in each source database:
- MetaCyc: triethylamine N-oxide => diethylamine + acetaldehyde

Names: triethylamine-N-oxide acetaldehyde-lyase
EC numbers: 4.1.2
Source identifiers: MetaCyc RXN-13593
MetaNetX MNXR191559
